Lce1f (MGI:MGI:1915078)
Organism: Mus musculus
Type: Gene Ontology causal activity model

Annotated activities:
- Lce1f has protein binding; input Krtap4-6 [PMID 11591653]